Organism: Homo sapiens
EC: 4.2.1.18

## Reactions catalysed
3-Methylglutaconyl-CoA + Water => 3-Hydroxy-3-methylglutaryl-CoA

## Function
Catalyzes the conversion of 3-methylglutaconyl-CoA to 3-hydroxy-3-methylglutaryl-CoA. Has very low enoyl-CoA hydratase activity. Was originally identified as RNA-binding protein that binds in vitro to clustered 5'-AUUUA-3' motifs.

Enzyme or complex: Methylglutaconyl-CoA hydratase, mitochondrial (AUH, UniProt Q13825)